Compound: N6-(L-1,3-Dicarboxypropyl)-L-lysine
KEGG compound C00449
Also called: Saccharopine; L-Saccharopine; N-[(S)-5-Amino-5-carboxypentyl]-L-glutamic acid

Properties:
  Formula: C11H20N2O6
  Exact mass: 276.1321
  Mol weight: 276.29

Reactions:
  N6-(L-1,3-Dicarboxypropyl)-L-lysine + NAD+ + H2O <=> L-Lysine + 2-Oxoglutarate + NADH + H+ (R00715, EC 1.5.1.7)
  N6-(L-1,3-Dicarboxypropyl)-L-lysine + NADP+ + H2O <=> L-Lysine + 2-Oxoglutarate + NADPH + H+ (R00716, EC 1.5.1.8)
  N6-(L-1,3-Dicarboxypropyl)-L-lysine + NAD+ + H2O <=> L-Glutamate + L-2-Aminoadipate 6-semialdehyde + NADH + H+ (R02313, EC 1.5.1.9)
  N6-(L-1,3-Dicarboxypropyl)-L-lysine + NADP+ + H2O <=> L-Glutamate + L-2-Aminoadipate 6-semialdehyde + NADPH + H+ (R02315, EC 1.5.1.10)
  N6-(L-1,3-Dicarboxypropyl)-L-lysine + H2O + Oxygen <=> L-2-Aminoadipate 6-semialdehyde + L-Glutamate + Hydrogen peroxide (R09495, EC 1.5.3.18)

Pathways:
  Lysine biosynthesis (map00300)
  Lysine degradation (map00310)
  Metabolic pathways (map01100)
  Biosynthesis of secondary metabolites (map01110)
  Biosynthesis of amino acids (map01230)

Modules:
  Lysine biosynthesis, AAA pathway, 2-oxoglutarate => 2-aminoadipate => lysine (M00030)
  Lysine degradation, lysine => saccharopine => acetoacetyl-CoA (M00032)

Cross-references:
  CAS: 997-68-2
  PubChem: 3737
  KNApSAcK: C00007227
  PDB-CCD: SHR[PDBj]
  NIKKAJI: J7.215J
